Automatic matches of the figure's words to Homo sapiens gene names (unchecked): SELPLG, CRYAA, TBP, RIPK1, NFKBIE, C3

Caption: Signaling pathway analysis of the potential mature EBOV miRNA target genes. (A) The associated genes of Edema, □-kappaB kinase/ NF-kappaB cascade and replication of virus. (B) The associated genes of cell death of kidney cell lines, failure of heart, congestive heart failure, hepatorenal syndrome and cell death of cardiomyocytes. (B) TNF signaling pathway. (C) NF-κB signaling pathway. (D) Detail information of target gene NFKBIE. (E) Detail information of target gene RIPK1.
Paper: Systematic Genome-wide Screening and Prediction of microRNAs in EBOV During the 2014 Ebolavirus Outbreak. Yue Teng, et al. Sci Rep. 2015;5:9912. PMC4603304, F5
Pathway figure: Signaling pathway analysis of the potential mature EBOV miRNA target genes
